ArmH5, Flavin-dependent halogenase (MITE MITE0000521; uniprot A0A0U3C228, genpept ALT31852.1)

Organism: Armillaria mellea (Honey mushroom) (Agaricus melleus)
Cofactors: FAD, NAD
Melleolide halogenation in Armillaria mellea. Associated MiBiG entry has been retired (BGC0001401). Same reaction as ArmH1, ArmH2, ArmH3, ArmH4.

Reaction 1: halogenation. Single chlorination of melleolide F as a representative scaffold for various melleloides.
  Cc1cc(O)cc(O)c1C(=O)O[C@@H]1C[C@]2(C)C3CC(C)(C)CC3C=C(CO)[C@]12O => Cc1c(Cl)c(O)cc(O)c1C(=O)O[C@@H]1C[C@]2(C)C3CC(C)(C)CC3C=C(CO)[C@]12O (Chlorinating melleolide F to 6'-chloromelleolide F)
  reaction SMARTS: [#6:1](-[#8:16])-[#6:2]1-[#6@:10]2(\[#8:29])-[#6@:11](/[#8:17]-[#6:25](=[#8:26])-[#6:24]3:[#6:19](:[#6:20]:[#6:21](-[#8:28]):[#6:22]:[#6:23]:3-[#8:27])-[#6:18])-[#6:12]-[#6@:9]-2(\[#6:13])-[#6:8]2-[#6:4](-[#6:5]-[#6@:6](/[#6:15])(\[#6:14])-[#6:7]-2)-[#6:3]=1>>[#6:1](-[#8:16])-[#6:2]1-[#6@:10]2(\[#8:29])-[#6@:11](/[#8:17]-[#6:25](=[#8:26])-[#6:24]3:[#6:19](:[#6:20](-[Cl]):[#6:21](-[#8:28]):[#6:22]:[#6:23]:3-[#8:27])-[#6:18])-[#6:12]-[#6@:9]-2(\[#6:13])-[#6:8]2-[#6:4](-[#6:5]-[#6@:6](/[#6:15])(\[#6:14])-[#6:7]-2)-[#6:3]=1
  Rhea 67160
  evidence: Heterologous expression, In vitro assay; doi:10.1128/AEM.03168-15
Reaction 2: halogenation. Single bromination of melleolide F as a representative scaffold for various melleloides.
  Cc1cc(O)cc(O)c1C(=O)O[C@@H]1C[C@]2(C)C3CC(C)(C)CC3C=C(CO)[C@]12O => Cc1c(Br)c(O)cc(O)c1C(=O)O[C@@H]1C[C@]2(C)C3CC(C)(C)CC3C=C(CO)[C@]12O (Brominating melleolide F to 6'-bromomelleolide F)
  reaction SMARTS: [#6:1](-[#8:16])-[#6:2]1-[#6@:10]2(\[#8:29])-[#6@:11](/[#8:17]-[#6:25](=[#8:26])-[#6:24]3:[#6:19](:[#6:20]:[#6:21](-[#8:28]):[#6:22]:[#6:23]:3-[#8:27])-[#6:18])-[#6:12]-[#6@:9]-2(\[#6:13])-[#6:8]2-[#6:4](-[#6:5]-[#6@:6](/[#6:15])(\[#6:14])-[#6:7]-2)-[#6:3]=1>>[#6:1](-[#8:16])-[#6:2]1-[#6@:10]2(\[#8:29])-[#6@:11](/[#8:17]-[#6:25](=[#8:26])-[#6:24]3:[#6:19](:[#6:20](-Br):[#6:21](-[#8:28]):[#6:22]:[#6:23]:3-[#8:27])-[#6:18])-[#6:12]-[#6@:9]-2(\[#6:13])-[#6:8]2-[#6:4](-[#6:5]-[#6@:6](/[#6:15])(\[#6:14])-[#6:7]-2)-[#6:3]=1
  evidence: Heterologous expression, In vitro assay; doi:10.1128/AEM.03168-15

References: doi:10.1128/AEM.03168-15